alpha-fenchocamphorone (cpd23304) in ModelSEED biochemistry

formula C9H14O, charge 0, mass 138.0; SMILES CC1(C)C2CCC1C(=O)C2; InChIKey DOCLMTQMWGMALI-UHFFFAOYSA-N

MetaCyc CPD-12224

Formed in:
- NADP + 2 O2 + H+ + alpha-fenchene => H2O + NADPH + CO2 + alpha-fenchocamphorone (rxn21598)
- 2 O2 + alpha-fenchene => H2O + CO2 + alpha-fenchocamphorone (rxn46644)